Pathway figure: PI3K/AKT/mTOR signaling pathway
Paper: Loss of PTEN in High Grade Advanced Stage Triple Negative Breast Ductal Cancers in African American Women. Farhan Khan, et al. Pathol Res Pract. ;214(5):673-678. PMC5963715, Figure 3
Automatic matches of the figure's words to Homo sapiens gene names (unchecked): PTEN, TSC2, RHEB, MTOR
